Relations of Homo sapiens PRKY in HumanCyc, through Pathway Commons
These relations were computed from reaction records, so a cited paper may support only one of the underlying steps.

PRKY catalyses a step that follows the step catalysed by OGA [PMID 11788610].